thiol S-methyltransferase
KEGG ortholog K28672
Symbol: METTL7, TMT1
EC: 2.1.1.9

[Functional classification]
  KEGG Orthology (KO) > Not Included in Pathway or Brite > Unclassified: metabolism > Enzymes with EC numbers
  Enzymes > 2. Transferases > 2.1  Transferring one-carbon groups > 2.1.1  Methyltransferases > 2.1.1.9  thiol S-methyltransferase

[Genes in model organisms]
  Homo sapiens (human): TMT1B, TMT1A
  Mus musculus (house mouse): Tmt1a2, Methig1, Tmt1a3, Tmt1a, Tmt1b
  Rattus norvegicus (rat): Tmt1a, Tmt1b
  Danio rerio (zebrafish): tmt1a.3, tmt1a.2, tmt1a.1

[Cross-references]
  GO: 0018708

[References]
  Maldonato BJ et al. Human METTL7B is an alkyl thiol methyltransferase that metabolizes hydrogen sulfide and captopril. Sci Rep 11:4857 (2021) PMID:33649426
  Russell DA et al. METTL7A (TMT1A) and METTL7B (TMT1B) Are Responsible for Alkyl S-Thiol Methyl Transferase Activity in Liver. Drug Metab Dispos 51:1024-1034 (2023) PMID:37137720
